Cholecystokinin
Mus musculus, Comparative Toxicogenomics Database, MeSH D002766

Cholecystokinin results in increased activity of protein:
- Cckbr (PMID 17482476)
